Self-renewal pathways in CSCs (A) Wnt signaling pathway, (B) SONIC Hedgehog signaling pathway, and (C) Notch signaling pathway
The evolving landscape of prostate cancer stem cell: Therapeutic implications and future challenges. Eun-Jin Yun, et al. Asian J Urol. 2016 Oct;3(4):203-210. PMC5730868, Figure 1

Self-renewal pathways in CSCs (A) Wnt signaling pathway, (B) SONIC Hedgehog signaling pathway, and (C) Notch signaling pathway. CSCs, cancer stem cells.

Candidate Homo sapiens genes, from OCR of the figure and alias matching: SMO, SHH, APC, CTNNB1, PTCH1, SUFU, NANOG, SOX2, PTCH2
